P. gingivalis phosphoglycerol-lipid A (penta-acylated) (cpd46223) in ModelSEED biochemistry

formula C112H202N2O43P3, charge -7, mass 2357.737; SMILES CCCCCCCCCCCCCCCC(=O)O[C@H](CCCCCCCCCCCC(C)C)CC(=O)N[C@H]1[C@H](OC[C@H]2O[C@H](OP(=O)([O-])[O-])[C@H](NC(=O)C[C@H](O)CCCCCCCCCCCC(C)C)[C@@H](OC(=O)C[C@H](O)CCCCCCCCCCCCC)[C@@H]2O)O[C@H](CO[C@]2(C(=O)[O-])C[C@@H](O[C@]3(C(=O)[O-])C[C@@H](O)[C@@H](O)[C@@H]([C@H](O)CO)O3)[C@@H](OP(=O)([O-])OC[C@@H](O)CO)[C@@H]([C@H](O)CO)O2)[C@@H](OP(=O)([O-])[O-])[C@@H]1OC(=O)C[C@H](O)CCCCCCCCCC(C)C; InChIKey LPCGKLJVQCDNGQ-CVXIDNDMSA-G

MetaCyc CPD-24251

Formed in:
- CDPglycerol + P. gingivalis Kdo2-lipid A (penta-acylated, bis-phosphorylated) <=> CMP + H+ + P. gingivalis phosphoglycerol-lipid A (penta-acylated) (rxn58709)
Consumed in:
- P. gingivalis phosphoglycerol-lipid A (penta-acylated) + UDP-alpha-D-allosamine <=> UDP + H+ + P. gingivalis allosaminyl-phosphoglycerol-lipid A (penta-acylated) (rxn59821)